# SRF
Type: protein
Organism: Homo sapiens
Identifier: P11831
Protein name: Serum response factor

Curated causal relations that act on it:
MRTFA (Myocardin-related transcription factor A) up-regulates SRF by binding.
  Evidence (PMID 21673106; Homo sapiens, muscle, smooth muscle): Similarly, the myocd-related transcription factor (mrtf) family of proteins, mrtf-a and mrtf-b, are also involved in the transcriptional regulation of contractile gene markers as coactivators of srf.

MRTFB (Myocardin-related transcription factor B) up-regulates the activity of SRF by binding.
  Evidence (PMID 14565952; Homo sapiens, HeLa cell): MKL2 binds to and activates SRF similar to myocardin and MKL1.

MRTFB (Myocardin-related transcription factor B) up-regulates SRF by binding.
  Evidence (PMID 21673106; Homo sapiens, muscle, smooth muscle): Similarly, the myocd-related transcription factor (mrtf) family of proteins, mrtf-a and mrtf-b, are also involved in the transcriptional regulation of contractile gene markers as coactivators of srf.

MYOCD (Myocardin) up-regulates SRF by binding.
  Evidence (PMID 21673106; Homo sapiens, muscle, smooth muscle): A coactivator of srf, myocd, interacts with srf and activates vsmc expression of contractile genes.

PRRX1 (Paired mesoderm homeobox protein 1) up-regulates SRF by binding.
  Evidence (PMID 9334314; Homo sapiens, HeLa cell): The human homeodomain proteinphox1interacts functionally with serum response factor (srf) to impart serum responsive transcriptional activity to srf-binding sites in a hela cell cotransfection assay.

CAMK2A (Calcium/calmodulin-dependent protein kinase type II subunit alpha) up-regulates the activity of SRF by phosphorylation at Ser103 (RGLKRSLsEMEIGMV), Thr160 (NKLRRYTtFSKRKTG).
  Evidence (PMID 10753652): Skeletal muscle CaMKII enriches in nuclei and phosphorylates myogenic factor SRF at multiple sites.   Microsequencing of these phosphorylated peptides identified that both Ser-103 and a novel residue, Thr-160 in the MADS box of SRF, were sites of phosphorylation.   The location of Thr-160 in the 3-D structure of SRF suggests that its phosphorylation by nuclear CaMKII may directly influence DNA binding of SRF and other MADS box factors.

CSNK2A1 (Casein kinase II subunit alpha) up-regulates the activity of SRF by phosphorylation at Ser77 (PTAGALYsGSEGDSE), Ser83 (YSGSEGDsESGEEEE), Ser79 (AGALYSGsEGDSESG), Ser85 (GSEGDSEsGEEEELG).
  Evidence (PMID 2046671; in vitro): Casein kinase II (CKII) phosphorylates the mammalian transcription factor serum response factor (SRF) on a serine residue(s) located within a region of the protein spanning amino acids 70 to 92, thereby enhancing its DNA-binding activity in vitro.  Nevertheless, additional mutation of serines 77 and 79 was required before phosphorylation and enhanced binding were completely abolished. Thus, serines 77 and 79 could also be recognized by CKII if serines 83 and 85 were mutated.
  Evidence (PMID 2046671; in vitro): Casein kinase II (CKII) phosphorylates the mammalian transcription factor serum response factor (SRF) on a serine residue(s) located within a region of the protein spanning amino acids 70 to 92, thereby enhancing its DNA-binding activity in vitro. We report here that serine 83 appears to be the residue phosphorylated by CKII but that three other serines in this region can also be involved in phosphorylation and the enhancement of DNA-binding activity.
  Evidence (PMID 2046671; in vitro): Casein kinase II (CKII) phosphorylates the mammalian transcription factor serum response factor (SRF) on a serine residue(s) located within a region of the protein spanning amino acids 70 to 92, thereby enhancing its DNA-binding activity in vitro.  Mutation of serine 85 alone had a smaller but significant effect on phosphorylation that may be due to alteration in the protein kinase recognition site.

DMPK (Myotonin-protein kinase) up-regulates SRF by phosphorylation at Thr159 (DNKLRRYtTFSKRKT).
  Evidence (PMID 12809504; Mus musculus): Myotonic dystrophy protein kinase (DMPK), a muscle- and neuron-restricted kinase, enhanced SRF-mediated promoter activity of the skeletal and cardiac alpha-actin genes in C2C12 myoblasts as well as in nonmyogenic cells.   Threonine 159 in the MADS box alphaI coil was a specific phosphorylation target in vitro as well as in vivo of both DMPK and protein kinase C-alpha.

MAPKAPK2 (MAP kinase-activated protein kinase 2) up-regulates SRF by phosphorylation.
  Evidence (PMID 20626350; Homo sapiens): Neverthless, some transcription factors, such as e47, er81, srf and creb are also phosphorylated by mk2

PRKACA (cAMP-dependent protein kinase catalytic subunit alpha) up-regulates SRF by phosphorylation at Thr159 (DNKLRRYtTFSKRKT).
  Evidence (PMID 12809504; Mus musculus): Myotonic dystrophy protein kinase (DMPK), a muscle- and neuron-restricted kinase, enhanced SRF-mediated promoter activity of the skeletal and cardiac alpha-actin genes in C2C12 myoblasts as well as in nonmyogenic cells.   Threonine 159 in the MADS box alphaI coil was a specific phosphorylation target in vitro as well as in vivo of both DMPK and protein kinase C-alpha.

PRKCA (Protein kinase C alpha type) up-regulates SRF by phosphorylation at Thr159 (DNKLRRYtTFSKRKT).
  Evidence (PMID 12809504; Mus musculus): Myotonic dystrophy protein kinase (DMPK), a muscle- and neuron-restricted kinase, enhanced SRF-mediated promoter activity of the skeletal and cardiac alpha-actin genes in C2C12 myoblasts as well as in nonmyogenic cells.   Threonine 159 in the MADS box alphaI coil was a specific phosphorylation target in vitro as well as in vivo of both DMPK and protein kinase C-alpha.

PRKDC (DNA-dependent protein kinase catalytic subunit) up-regulates the activity of SRF by phosphorylation at Ser435 (LTVLNAFsQAPSTMQ), Ser446 (STMQVSHsQVQEPGG).
  Evidence (PMID 8407951; in vitro): The carboxyl-terminal transcription activation domain was mapped within a 71-amino acid region that contains both DNA-PK phosphorylation sites. Amino acid substitutions that interfered with phosphorylation by DNA-PK at Ser-435/446 in GAL4-SRF fusion proteins were reduced in transactivation potency. From these data we suggest that DNA-PK phosphorylation may modulate SRF activity in vivo.

PRKG1 (cGMP-dependent protein kinase 1) up-regulates SRF by phosphorylation at Thr159 (DNKLRRYtTFSKRKT).
  Evidence (PMID 12809504; Mus musculus): Myotonic dystrophy protein kinase (DMPK), a muscle- and neuron-restricted kinase, enhanced SRF-mediated promoter activity of the skeletal and cardiac alpha-actin genes in C2C12 myoblasts as well as in nonmyogenic cells.   Threonine 159 in the MADS box alphaI coil was a specific phosphorylation target in vitro as well as in vivo of both DMPK and protein kinase C-alpha.

KLF4 (Krueppel-like factor 4) down-regulates SRF by binding.
  Evidence (PMID 21673106; Homo sapiens, muscle, smooth muscle): Klf4 antagonizes contractile gene expression through diverse mechanisms including (i) inhibiting the binding of srf-myocd or srf-mrtfs to the carg box by direct association with srf.

PRKCA (Protein kinase C alpha type) down-regulates SRF by phosphorylation at Ser162 (LRRYTTFsKRKTGIM).
  Evidence (PMID 16537394; Mus musculus): Mimicking phosphorylation of serine-162, a target of protein kinase c-alpha, with an aspartic acid substitution (srf-s162d) completely inhibited srf-dna binding and blocked alpha-actin gene transcription pkc? Highly phosphorylated serine-162.

PRKCD (Protein kinase C delta type) down-regulates the activity of SRF by phosphorylation at Thr160 (NKLRRYTtFSKRKTG).
  Evidence (PMID 15282327; Homo sapiens): Protein kinase C delta blocks immediate-early gene expression in senescent cells by inactivating serum response factor. The phosphorylation of T160 of SRF by PKC delta in vitro and in vivo led to loss of SRF DNA binding activity.

MAPKAPK2 (MAP kinase-activated protein kinase 2) acts, with unknown effect, on SRF by phosphorylation at Ser103 (RGLKRSLsEMEIGMV).
  Evidence (PMID 10318869; Homo sapiens, HeLa cell): Mk2 phosphorylates srf in vitro at ser-103